Anthranilate phosphoribosyltransferase (TRP4, YDR354W, UniProt P07285)

Organism: Saccharomyces cerevisiae S288C
EC: 2.4.2.18
General function: Involved in anthranilate phosphoribosyltransferase activity
Specific function: N-(5-phospho-D-ribosyl)-anthranilate + diphosphate = anthranilate + 5-phospho-alpha-D-ribose 1- diphosphate

Pathways:
Tryptophan metabolism (PW002442); Phenylalanine, tyrosine and tryptophan biosynthesis (ec00400); Tryptophan metabolism (ec00380)

Reactions:
2-Aminobenzoic acid + Phosphoribosyl pyrophosphate => Pyrophosphate + N-(5-Phosphonato-beta-D-ribosyl)anthranilate
2-Aminobenzoic acid + Phosphoribosyl pyrophosphate => Pyrophosphate + N-(5-phospho-beta-D-ribosyl)anthranilic acid

Metabolites:
N-(5-phospho-beta-D-ribosyl)anthranilic acid; N-(5-Phospho-beta-D-ribosyl)anthranilic acid (Duplicate); Pyrophosphate; 2-Aminobenzoic acid; Phosphoribosyl pyrophosphate; N-(5-Phosphonato-beta-D-ribosyl)anthranilate

Gene Ontology:
Function: transferase activity, transferring pentosyl groups; anthranilate phosphoribosyltransferase activity; catalytic activity; transferase activity; transferase activity, transferring glycosyl groups
Process: cellular metabolic process; cellular amino acid and derivative metabolic process; tryptophan biosynthetic process; metabolic process; cellular amino acid derivative metabolic process; cellular biogenic amine metabolic process; indolalkylamine metabolic process; tryptophan metabolic process

References:
PMID 2428012, PMID 9169867, PMID 7503995, PMID 14562106